Caption: (A) M1 macrophages, effector T cells and cancer cells are characterized by biosynthetic metabolism to support proliferation and anabolism with high rates of glycolysis and glutaminolysis for the synthesis of proteins, nucleic acids and lipids. In contrast, Treg, M2 macrophages, memory T cells and quiescent cancer cells are primarily characterized by catabolic metabolism and utilization of fatty acid oxidation for ATP synthesis. (B) Activation of growth factor receptors leads to Akt-mediated upregulation of glucose uptake and glycolytic flux and promotes lipid synthesis. Proliferative signals and metabolic hues are balanced with biosynthetic metabolism by mTORC1, which orchestrates nucleotide and protein synthesis via ribosomal protein S6 kinase with progression through the cell cycle via 4EBP1. Transcription factors Myc, HIF1α and SREBPs mediate glutamine and glucose metabolism and promote lipid and cholesterol synthesis. These pathways are opposed by PTEN and AMPK which inhibit PI3K and mTORC1 signaling and promote fatty acid oxidation, autophagy and transcriptional co-activator PGC1α-mediated mitochondrial biogenesis. PPP, pentose phosphate pathway.
Paper: Similarities and Distinctions of Cancer and Immune Metabolism in Inflammation and Tumors. Gabriela Andrejeva, et al. Cell Metab. ;26(1):49-70. PMC5555084, F4
Pathway figure: Similarities and Distinctions of Cancer and Immune Metabolism in Inflammation and Tumors
